Increased, glucocorticoid receptor activity leads to Reduced levels of BDNF
Key event relationship 3849, AOP-Wiki
Upstream event: Increased, glucocorticoid receptor activity
Downstream event: Reduced levels of BDNF

Part of:
- Mental stress to depression (AOP 221)
- Mental stress to agitation (AOP 222)